Possible Mus musculus genes, matched automatically to the figure's text: Hif1a, kkt, oh, It, H20, Tyl

Caption: Schematic illustration of HIF-1α signaling and ROS upon low oxygen (hypoxia). The two panels represent the differential regulation of HIF-1α signaling and cellular metabolism under normoxic and hypoxic conditions in cardiomyocytes. Under normoxia (left panel), HIF-1α is hydroxylated at proline residues (P402 and P564) in the presence of oxygen, targeting it for proteasomal degradation via the pVHL pathway. Mitochondrial oxidative phosphorylation (OXPHOS) predominates, with pyruvate entering the tricarboxylic acid (TCA) cycle to generate ATP, thereby maintaining cardiac homeostasis. In contrast, under hypoxia (right panel), reduced oxygen availability inhibits HIF-1α hydroxylation, leading to its stabilization through PI3K/AKT signaling and chaperone-mediated activity. Stabilized HIF-1α translocates into the nucleus, dimerizes with HIF-1β, and recruits transcriptional coactivators (p300/CBP) to activate hypoxia response element (HRE)-containing target genes. This results in enhanced glycolysis, lactate production, angiogenesis (VEGF), inflammatory signaling (iNOS, NF-κB), and metabolic reprogramming via miR-210 and ISCU1/2. Hypoxia-induced mitochondrial dysfunction promotes reactive oxygen species (ROS) generation, mitochondrial permeability transition pore (mPTP) opening, calcium dysregulation, and ATP depletion, collectively contributing to cardiac injury, inflammation, apoptosis, and pathological remodeling. Red (X) indicates prevent HIF 1α translocation into the nucleus
Paper: Hypoxia, ROS, and HIF Signaling in I/R Injury: Implications and Future Prospects. Manish Kumar Singh, et al. Antioxidants (Basel). 2026 Feb;15(2). PMC12938460, F3
Pathway figure: HIF-1A signaling and ROS upon low oxygen (hypoxia)
